Drug group: Benzatropine
KEGG drug group DG00859

Class
  Neuropsychiatric agent
  DG01491  Muscarinic cholinergic receptor antagonist
  DG01745  Anticholinergic antiparkinson agent

Members
  D07511  Benzatropine (INN)
  D00778  Benztropine mesylate (USP); Benztropine mesilate (JAN)  <US>

Comment
  ATC code: N04AC01
